Interaction of the Wnt, BMP, and sclerostin pathways
Pathogenesis of osteoporosis: concepts, conflicts, and prospects. Lawrence G. Raisz. J Clin Invest. 2005 Dec 1;115(12):3318-3325. PMC1297264, F3

Interaction of the Wnt, BMP, and sclerostin pathways. Differentiation of osteoblasts during both development and remodeling is dependent on the activity of both the Wnt and BMP pathways. Wnt signaling requires the interaction of the LRP5 and frizzled receptors (Frz) and can be inhibited by Dickkopf (DKK; an inhibitor of LRP5) and secreted frizzled-related protein (SFRP). Antagonists such as sclerostin can block both BMP and Wnt signaling. The mediator of the canonical Wnt pathway, β-catenin, can synergize with BMP2 to enhance osteoblast differentiation and bone formation. Consistent with these interactions are the findings that high bone mass can result both from activating mutations of the Wnt pathway and deletion of SOST, the gene encoding sclerostin.

Possible Mus musculus genes, matched automatically to the figure's text: Lrp5, Ctnnb1, Bmp2
